A human disease entry

## Genes
* FGFR1 (fibroblast growth factor receptor 1)
* FGFR2 (fibroblast growth factor receptor 2)

## Pathways
* MAPK signaling pathway (hsa04010)

## Networks
* MAPK signaling (nt06526)

This disease is Jackson-Weiss syndrome.
KEGG disease H01988
Category: Congenital malformation

Jackson-Weiss syndrome (JWS) is an autosomal dominant condition characterized by craniosynostosis, foot anomalies and great phenotypic variability. While mutations of multiple genes have been identified in syndromic craniosynostosis, the most frequently mutated gene is FGFR2. Mutations of FGFR1 have occasionally been identified in JWS.

## Parent group
* Syndromic craniosynostoses

## Classification
* Human diseases in ICD-11 classification > 20 Developmental anomalies > Multiple developmental anomalies or syndromes > LD24  Syndromes with skeletal anomalies as a major feature
* Pathway-based classification of diseases > Signal transduction > nt06526  MAPK signaling

## Cross-references
* ICD-11: LD24.GY
* MeSH: C537559
* OMIM: 123150

## References
* Jabs EW et al. Jackson-Weiss and Crouzon syndromes are allelic with mutations in fibroblast growth factor receptor 2. Nat Genet 8:275-9 (1994) PMID:7874170
* Ohishi A et al. Mutation analysis of FGFR1-3 in 11 Japanese patients with syndromic craniosynostoses. Am J Med Genet A 173:157-162 (2017) doi:10.1002/ajmg.a.37992
